MNXR169504: reaction in the MetaNetX namespace

Reaction: prostaglandin G3 = (5Z,8Z,11Z,14Z,17Z)-eicosapentaenoate + 2 O2
Mass and charge balanced.
Compounds:
- prostaglandin G3 (MNXM162703; chebi:133133), C20H29O6, charge -1, SMILES CC/C=C\C[C@@H](/C=C/[C@@H]1[C@@H](C/C=C\CCCC(=O)[O-])[C@@H]2C[C@H]1OO2)OO
- (5Z,8Z,11Z,14Z,17Z)-eicosapentaenoate (MNXM727959; chebi:58562), C20H29O2, charge -1, SMILES CC/C=C\C/C=C\C/C=C\C/C=C\C/C=C\CCCC(=O)[O-]
- O2 (MNXM735438; chebi:15379), O2, charge 0, SMILES O=O

The same reaction in each source database:
- Rhea 50444: (5Z,8Z,11Z,14Z,17Z)-eicosapentaenoate + 2 O2 = prostaglandin G3
